C30 botryococcene (cpd22767) in ModelSEED biochemistry

formula C30H50, charge 0, mass 410.0; SMILES C=CC(C)(/C=C/C(C)CC/C=C(\C)CCC=C(C)C)CC/C=C(\C)CCC=C(C)C; InChIKey LRCNPQXZCZKGDI-FJQSZJNLSA-N

MetaCyc CPD-10662

Formed in:
- NADPH + H+ + Presqualene diphosphate => NADP + PPi + C30 botryococcene (rxn23549, EC 1.3.1.97, 2.5.1.-)
- NADPH + H+ + 2 Farnesyldiphosphate => NADP + 2 PPi + C30 botryococcene (rxn25931)
Consumed in:
- S-Adenosyl-L-methionine + C30 botryococcene <=> S-Adenosyl-homocysteine + H+ + showacene (rxn23540, EC 2.1.1.-)
- 2 S-Adenosyl-L-methionine + C30 botryococcene => 2 S-Adenosyl-homocysteine + 2 H+ + dimethylbotryococcene (rxn42390, EC 2.1.1.263)
- S-Adenosyl-L-methionine + C30 botryococcene <=> S-Adenosyl-homocysteine + H+ + 20-Methyl-21,22-didehydro-20,21-dihydrobotryococcene (rxn44591)